MNXR178287: RXN-9090.c

Reaction: 3 H2 (MNXM1108018) + Semidione (MNXM730661) + urushiol III (MNXM88618) = oligomeric urushiol (MNXM588466)
Not balanced or not checked.
Compounds:
- H2 (MNXM1108018; chebi:18276), H2, charge 0, SMILES [H][H]
- Semidione (MNXM730661; seedM:cpd12695)
- urushiol III (MNXM88618; chebi:9909), C21H32O2, charge 0, SMILES CCC/C=C/C/C=C/CCCCCCCC1=CC=CC(O)=C1O
- oligomeric urushiol (MNXM588466; seedM:cpd28798)
EC numbers: 1.10.3.-

The same reaction in each source database:
- ModelSEED rxn28423 (RXN-9090.c): Urushiol III + 3 H2 + Semidione = oligomeric urushiol
